TNNT2 (troponin T type 2 (cardiac))
Signalling relations curated in SPIKE. Organism: Homo sapiens.

- Interacts with: TNNC1 (IP) [PMID 16189514]